Relations of Homo sapiens SLC17A4 in Recon X, through Pathway Commons
Pathway Commons derived these pairs by rule from the database's reactions. Any PMIDs belong to those reactions, and may not test the pair.

SLC17A4 catalyses a step that follows the step catalysed by ATP1A1 [PMID 8815811, 8833915, 9159180, 10456317, 12750889, 12759754 and 1 more]; ATP1A2 [PMID 8815811, 8833915, 9159180, 10456317, 12750889, 12759754 and 1 more]; ATP1A3 [PMID 8815811, 8833915, 9159180, 10456317, 12750889, 12759754 and 1 more]; ATP1A4 [PMID 8815811, 8833915, 9159180, 10456317, 12750889, 12759754 and 1 more]; ATP1B1 [PMID 8815811, 8833915, 9159180, 10456317, 12750889, 12759754 and 1 more]; ATP1B2 [PMID 8815811, 8833915, 9159180, 10456317, 12750889, 12759754 and 1 more]; ATP1B3 [PMID 8815811, 8833915, 9159180, 10456317, 12750889, 12759754 and 1 more]; ATP1B4 [PMID 8815811, 8833915, 9159180, 10456317, 12750889, 12759754 and 1 more]; CLTRN [PMID 8815811, 12750889, 12759754, 12811560, 15632147, 18195088 and 3 more]; RRM1 [PMID 1324004, 2206910, 8815811, 12719981, 12750889, 12759754 and 6 more]; RRM2 [PMID 1324004, 2206910, 8815811, 12719981, 12750889, 12759754 and 6 more]; RRM2B [PMID 1324004, 2206910, 8815811, 12719981, 12750889, 12759754 and 6 more]; SLC10A2 [PMID 6469982, 7592981, 8132774, 8815811, 9109432, 12750889 and 4 more]; SLC12A1 [PMID 7629105, 8640224, 8815811, 10617769, 12657561, 12739168 and 3 more]; SLC12A3 [PMID 8528245, 8670281, 8812482, 8815811, 12739168, 12750889 and 2 more]; SLC13A1 [PMID 8815811, 10811962, 11161786, 12750889, 12759754, 12811560]; SLC13A2 [PMID 8815811, 8946005, 8967342, 12177002, 12445824, 12750889 and 2 more]; SLC13A3 [PMID 8815811, 10099705, 10794676, 12750889, 12759754, 12811560]; SLC13A4 [PMID 8815811, 10535998, 12750889, 12759754, 12811560, 15607730]; SLC13A5 [PMID 8815811, 8946005, 8967342, 12177002, 12445824, 12750889 and 2 more]; SLC1A1 [PMID 8815811, 12750889, 12759754, 12811560, 14530974]; SLC1A2 [PMID 8815811, 12750889, 12759754, 12811560, 14530974]; SLC1A4 [PMID 8815811, 11824937, 12750889, 12759754, 12811560, 14502423 and 1 more]; SLC1A5 [PMID 8815811, 12750889, 12759754, 12811560, 14530974]; SLC1A6 [PMID 8815811, 12750889, 12759754, 12811560, 14530974].
SLC17A4 catalyses a step that follows the step catalysed by SLC1A7 [PMID 8815811, 12750889, 12759754, 12811560, 14530974]; SLC22A5 [PMID 8815811, 10747860, 10891391, 10930503, 11133652, 11325958 and 5 more]; SLC23A1 [PMID 8815811, 10471399, 10556483, 10556521, 10631088, 11396616 and 6 more]; SLC24A2 [PMID 8815811, 9478004, 10484410, 10662833, 11294880, 12379639 and 4 more]; SLC24A3 [PMID 8815811, 9478004, 10484410, 10662833, 11294880, 12379639 and 4 more]; SLC25A20 [PMID 8815811, 10823827, 12750889, 12759754, 12811560]; SLC27A2 [PMID 8815811, 10479480, 12750889, 12759754, 12811560, 12856180 and 1 more]; SLC27A3 [PMID 8815811, 9878842, 12750889, 12759754, 12811560, 12856180 and 1 more]; SLC27A4 [PMID 8815811, 9878842, 12750889, 12759754, 12811560, 12856180 and 1 more]; SLC27A5 [PMID 8815811, 10479480, 12750889, 12759754, 12811560, 12856180 and 1 more]; SLC28A2 [PMID 8815811, 12750889, 12759754, 12811560, 12856181]; SLC28A3 [PMID 8815811, 12750889, 12759754, 12811560, 12856181]; SLC38A1 [PMID 1348489, 1376926, 7534987, 8815811, 8954799, 10391915 and 13 more]; SLC38A2 [PMID 1348489, 7534987, 8815811, 8954799, 10747860, 10891391 and 11 more]; SLC38A3 [PMID 8815811, 10823827, 12750889, 12759754, 12811560, 12845534 and 1 more]; SLC38A4 [PMID 1348489, 1376926, 7534987, 8815811, 8954799, 10391915 and 13 more]; SLC38A5 [PMID 8815811, 10823827, 12750889, 12759754, 12811560, 12845534 and 1 more]; SLC3A1 [PMID 8815811, 12750889, 12759754, 12811560, 14770310]; SLC3A2 [PMID 1348489, 1376926, 7534987, 8815811, 8954799, 10391915 and 13 more]; SLC4A10 [PMID 8815811, 12750889, 12759754, 12811560, 14722772]; SLC4A7 [PMID 8815811, 10993873, 11875267, 12750889, 12759754, 12811560 and 1 more]; SLC4A8 [PMID 8815811, 12750889, 12759754, 12811560, 14722772]; SLC5A1 [PMID 8815811, 12750889, 12759754, 12811560, 14642859, 20522896]; SLC5A10 [PMID 1372904, 1415574, 7537337, 7789985, 8282810, 8815811 and 7 more]; SLC5A11 [PMID 1372904, 7537337, 7789985, 8815811, 12039040, 12133831 and 5 more].
SLC17A4 catalyses a step that follows the step catalysed by SLC5A12 [PMID 1372904, 1415574, 7537337, 7789985, 8282810, 8815811 and 7 more]; SLC5A2 [PMID 1372904, 1415574, 7537337, 7789985, 8282810, 8815811 and 7 more]; SLC5A3 [PMID 1372904, 1415574, 7537337, 7789985, 8282810, 8815811 and 9 more]; SLC5A5 [PMID 8559252, 8806637, 8815811, 9341168, 10893432, 11034615 and 6 more]; SLC5A7 [PMID 8815811, 11027560, 11068039, 12675135, 12750889, 12759754 and 1 more]; SLC5A9 [PMID 1372904, 1415574, 7537337, 7789985, 8282810, 8815811 and 8 more]; SLC6A1 [PMID 8815811, 12719981, 12750889, 12759754, 12811560]; SLC6A11 [PMID 8815811, 12719981, 12750889, 12759754, 12811560]; SLC6A12 [PMID 8815811, 12719981, 12750889, 12759754, 12811560]; SLC6A13 [PMID 8815811, 12719981, 12750889, 12759754, 12811560]; SLC6A14 [PMID 1348489, 1376926, 7534987, 8815811, 8954799, 10391915 and 16 more]; SLC6A2 [PMID 8815811, 12719981, 12750889, 12759754, 12811560]; SLC6A20 [PMID 8815811, 12750889, 12759754, 12811560, 15632147, 18195088 and 3 more]; SLC6A3 [PMID 8815811, 12719981, 12750889, 12759754, 12811560]; SLC6A4 [PMID 8815811, 12719981, 12750889, 12759754, 12811560]; SLC6A5 [PMID 8815811, 12719981, 12750889, 12759754, 12811560]; SLC6A6 [PMID 1324004, 2206910, 8010975, 8815811, 12719981, 12750889 and 6 more]; SLC6A7 [PMID 8815811, 12719981, 12750889, 12759754, 12811560]; SLC6A8 [PMID 8815811, 12719981, 12750889, 12759754, 12811560]; SLC7A1 [PMID 1348489, 1376926, 7534987, 8815811, 8954799, 10391915 and 13 more]; SLC7A2 [PMID 1348489, 1376926, 7534987, 8815811, 8954799, 10391915 and 13 more]; SLC7A3 [PMID 1348489, 1376926, 7534987, 8815811, 8954799, 10391915 and 13 more]; SLC7A5 [PMID 8815811, 12750889, 12759754, 12811560, 14770309, 14770310]; SLC7A6 [PMID 8815811, 11546643, 12750889, 12759754, 12811560, 14770309 and 2 more]; SLC7A7 [PMID 8815811, 11546643, 12750889, 12759754, 12811560, 14770310 and 1 more].
SLC17A4 catalyses a step that follows the step catalysed by SLC8A2 [PMID 2484986, 8815811, 12406570, 12750889, 12759754, 12811560]; SLC9A1 [PMID 2536298, 2581505, 7631746, 8199403, 8595899, 8815811 and 5 more]; SLC9A2 [PMID 2536298, 2581505, 7631746, 8199403, 8595899, 8815811 and 5 more]; SLC9A3 [PMID 2536298, 2581505, 7631746, 8199403, 8595899, 8815811 and 5 more]; SLC9A7 [PMID 8815811, 11279194, 12750889, 12759754, 12811560, 15522866]; SLC9A8 [PMID 8815811, 11279194, 12750889, 12759754, 12811560, 15522866].
SLC17A4 catalyses a step that precedes the step catalysed by ATP1A1 [PMID 8815811, 8833915, 9159180, 10456317, 12750889, 12759754 and 1 more]; ATP1A2 [PMID 8815811, 8833915, 9159180, 10456317, 12750889, 12759754 and 1 more]; ATP1A3 [PMID 8815811, 8833915, 9159180, 10456317, 12750889, 12759754 and 1 more]; ATP1A4 [PMID 8815811, 8833915, 9159180, 10456317, 12750889, 12759754 and 1 more]; ATP1B1 [PMID 8815811, 8833915, 9159180, 10456317, 12750889, 12759754 and 1 more]; ATP1B2 [PMID 8815811, 8833915, 9159180, 10456317, 12750889, 12759754 and 1 more]; ATP1B3 [PMID 8815811, 8833915, 9159180, 10456317, 12750889, 12759754 and 1 more]; ATP1B4 [PMID 8815811, 8833915, 9159180, 10456317, 12750889, 12759754 and 1 more]; CLTRN [PMID 8815811, 12750889, 12759754, 12811560, 15632147, 18195088 and 3 more]; RRM1 [PMID 1324004, 2206910, 8815811, 12719981, 12750889, 12759754 and 6 more]; RRM2 [PMID 1324004, 2206910, 8815811, 12719981, 12750889, 12759754 and 6 more]; RRM2B [PMID 1324004, 2206910, 8815811, 12719981, 12750889, 12759754 and 6 more]; SLC10A2 [PMID 6469982, 7592981, 8132774, 8815811, 9109432, 12750889 and 4 more]; SLC12A1 [PMID 7629105, 8640224, 8815811, 10617769, 12657561, 12739168 and 3 more]; SLC12A3 [PMID 8528245, 8670281, 8812482, 8815811, 12739168, 12750889 and 2 more]; SLC13A1 [PMID 8815811, 10811962, 11161786, 12750889, 12759754, 12811560]; SLC13A2 [PMID 8815811, 8946005, 8967342, 12177002, 12445824, 12750889 and 2 more]; SLC13A3 [PMID 8815811, 10099705, 10794676, 12750889, 12759754, 12811560]; SLC13A4 [PMID 8815811, 10535998, 12750889, 12759754, 12811560, 15607730]; SLC13A5 [PMID 8815811, 8946005, 8967342, 12177002, 12445824, 12750889 and 2 more]; SLC1A1 [PMID 8815811, 12750889, 12759754, 12811560, 14530974]; SLC1A2 [PMID 8815811, 12750889, 12759754, 12811560, 14530974]; SLC1A4 [PMID 8815811, 11824937, 12750889, 12759754, 12811560, 14502423 and 1 more]; SLC1A5 [PMID 8815811, 12750889, 12759754, 12811560, 14530974]; SLC1A6 [PMID 8815811, 12750889, 12759754, 12811560, 14530974].
SLC17A4 catalyses a step that precedes the step catalysed by SLC1A7 [PMID 8815811, 12750889, 12759754, 12811560, 14530974]; SLC22A5 [PMID 8815811, 10747860, 10891391, 10930503, 11133652, 11325958 and 5 more]; SLC23A1 [PMID 8815811, 10471399, 10556483, 10556521, 10631088, 11396616 and 6 more]; SLC24A2 [PMID 8815811, 9478004, 10484410, 10662833, 11294880, 12379639 and 4 more]; SLC24A3 [PMID 8815811, 9478004, 10484410, 10662833, 11294880, 12379639 and 4 more]; SLC25A20 [PMID 8815811, 10823827, 12750889, 12759754, 12811560]; SLC27A2 [PMID 8815811, 10479480, 12750889, 12759754, 12811560, 12856180 and 1 more]; SLC27A3 [PMID 8815811, 9878842, 12750889, 12759754, 12811560, 12856180 and 1 more]; SLC27A4 [PMID 8815811, 9878842, 12750889, 12759754, 12811560, 12856180 and 1 more]; SLC27A5 [PMID 8815811, 10479480, 12750889, 12759754, 12811560, 12856180 and 1 more]; SLC28A2 [PMID 8815811, 12750889, 12759754, 12811560, 12856181]; SLC28A3 [PMID 8815811, 12750889, 12759754, 12811560, 12856181]; SLC38A1 [PMID 1348489, 1376926, 7534987, 8815811, 8954799, 10391915 and 13 more]; SLC38A2 [PMID 1348489, 7534987, 8815811, 8954799, 10747860, 10891391 and 11 more]; SLC38A3 [PMID 8815811, 10823827, 12750889, 12759754, 12811560, 12845534 and 1 more]; SLC38A4 [PMID 1348489, 1376926, 7534987, 8815811, 8954799, 10391915 and 13 more]; SLC38A5 [PMID 8815811, 10823827, 12750889, 12759754, 12811560, 12845534 and 1 more]; SLC3A1 [PMID 8815811, 12750889, 12759754, 12811560, 14770310]; SLC3A2 [PMID 1348489, 1376926, 7534987, 8815811, 8954799, 10391915 and 13 more]; SLC4A10 [PMID 8815811, 12750889, 12759754, 12811560, 14722772]; SLC4A7 [PMID 8815811, 10993873, 11875267, 12750889, 12759754, 12811560 and 1 more]; SLC4A8 [PMID 8815811, 12750889, 12759754, 12811560, 14722772]; SLC5A1 [PMID 1372904, 2490366, 7537337, 7789985, 8063771, 8559252 and 14 more]; SLC5A10 [PMID 1372904, 1415574, 7537337, 7789985, 8282810, 8815811 and 7 more]; SLC5A11 [PMID 1372904, 7537337, 7789985, 8815811, 12039040, 12133831 and 5 more].
SLC17A4 catalyses a step that precedes the step catalysed by SLC5A12 [PMID 1372904, 1415574, 7537337, 7789985, 8282810, 8815811 and 7 more]; SLC5A2 [PMID 1372904, 1415574, 7537337, 7789985, 8282810, 8815811 and 7 more]; SLC5A3 [PMID 1372904, 1415574, 2490366, 7537337, 7789985, 8063771 and 18 more]; SLC5A5 [PMID 1372904, 2490366, 7537337, 7789985, 8063771, 8559252 and 12 more]; SLC5A7 [PMID 8815811, 11027560, 11068039, 12675135, 12750889, 12759754 and 1 more]; SLC5A9 [PMID 1372904, 1415574, 7537337, 7789985, 8282810, 8815811 and 8 more]; SLC6A1 [PMID 8815811, 12719981, 12750889, 12759754, 12811560]; SLC6A11 [PMID 8815811, 12719981, 12750889, 12759754, 12811560]; SLC6A12 [PMID 8815811, 12719981, 12750889, 12759754, 12811560]; SLC6A13 [PMID 8815811, 12719981, 12750889, 12759754, 12811560]; SLC6A14 [PMID 1348489, 1376926, 7534987, 8815811, 8954799, 10391915 and 16 more]; SLC6A2 [PMID 8815811, 12719981, 12750889, 12759754, 12811560]; SLC6A20 [PMID 8815811, 12750889, 12759754, 12811560, 15632147, 18195088 and 3 more]; SLC6A3 [PMID 8815811, 12719981, 12750889, 12759754, 12811560]; SLC6A4 [PMID 8815811, 12719981, 12750889, 12759754, 12811560]; SLC6A5 [PMID 8815811, 12719981, 12750889, 12759754, 12811560]; SLC6A6 [PMID 1324004, 2206910, 8010975, 8815811, 12719981, 12750889 and 6 more]; SLC6A7 [PMID 8815811, 12719981, 12750889, 12759754, 12811560]; SLC6A8 [PMID 8815811, 12719981, 12750889, 12759754, 12811560]; SLC7A1 [PMID 1348489, 1376926, 7534987, 8815811, 8954799, 10391915 and 13 more]; SLC7A2 [PMID 1348489, 1376926, 7534987, 8815811, 8954799, 10391915 and 13 more]; SLC7A3 [PMID 1348489, 1376926, 7534987, 8815811, 8954799, 10391915 and 13 more]; SLC7A5 [PMID 8815811, 12750889, 12759754, 12811560, 14770309, 14770310]; SLC7A6 [PMID 8815811, 11546643, 12750889, 12759754, 12811560, 14770309 and 2 more]; SLC7A7 [PMID 8815811, 11546643, 12750889, 12759754, 12811560, 14770310 and 1 more].
SLC17A4 catalyses a step that precedes the step catalysed by SLC8A2 [PMID 2484986, 8815811, 12406570, 12750889, 12759754, 12811560]; SLC9A1 [PMID 2536298, 2581505, 7631746, 7759094, 8199403, 8595899 and 7 more]; SLC9A2 [PMID 2536298, 2581505, 7631746, 7759094, 8199403, 8595899 and 7 more]; SLC9A3 [PMID 2536298, 2581505, 7631746, 7759094, 8199403, 8595899 and 7 more]; SLC9A4 [PMID 2536298, 2581505, 7631746, 7759094, 8199403, 8595899 and 7 more]; SLC9A7 [PMID 8815811, 11279194, 12750889, 12759754, 12811560, 15522866]; SLC9A8 [PMID 8815811, 11279194, 12750889, 12759754, 12811560, 15522866].
SLC17A4 controls transport of the chemical Sodium [PMID 8815811, 12750889, 12759754, 12811560].